Pathway: 7,8-dihydroneopterin triphosphate biosynthesis
Organism: Bacillus subtilis (strain 168)

Class: Cofactor biosynthesis

Sub-pathway: 7,8-dihydroneopterin triphosphate from GTP
Step 1 of 1: GTP cyclohydrolase 1, gene folE (BSU22780), UniProt P19465, EC 3.5.4.16
  GTP + H2O = 7,8-dihydroneopterin 3'-triphosphate + formate + H(+) [RHEA:17473]
  Regulation: K(+) ions moderately increases the Vmax, whereas UTP and Ca(2+) and Mg(2+) ions drastically increase the Km for GTP.
Step 1 of 1: GTP cyclohydrolase FolE2, gene folE2 (BSU03340), UniProt P94398, EC 3.5.4.16
  GTP + H2O = 7,8-dihydroneopterin 3'-triphosphate + formate + H(+) [RHEA:17473] PMID:17032654
